Organisms with evidence: Pseudoselenomonas ruminantium, Escherichia coli str. K-12 substr. MG1655, Aliivibrio salmonicida LFI1238, Streptomyces coelicolor A3(2), Streptomyces pilosus
Source: MetaCyc
The source copy stores no step order; order and directions below are inferred from shared metabolites.

Steps:
1. L-lysine + H+ => cadaverine + CO2 (EC 4.1.1.18)
   enzyme: L-lysine decarboxylase, gene not recorded; cofactors: pyridoxal 5'-phosphate; activated by Fe2+
   enzyme: L-lysine decarboxylase [Selenomonas ruminantium], encoded by ldc (O50657); inhibited by DL -α-difluoromethyllysine (competitive), difluoromethylornithine (competitive)
   enzyme: lysine decarboxylase [Escherichia coli], encoded by ldcC (b0186); cofactors: pyridoxal 5'-phosphate; inhibited by pppGpp, ppGpp, putrescine, spermidine; located in cytosol
   enzyme: L-lysine decarboxylase [Aliivibrio salmonicida], encoded by bibA (B6EP92)
   enzyme: L-lysine decarboxylase, gene not recorded
   enzyme: L-lysine decarboxylase [Streptomyces coelicolor], encoded by desA (Q9L072); cofactors: pyridoxal 5'-phosphate
   enzyme: L-lysine decarboxylase, gene not recorded; cofactors: pyridoxal 5'-phosphate
   enzyme: lysine decarboxylase [Escherichia coli], encoded by cadA (b4131); cofactors: pyridoxal 5'-phosphate; inhibited by ppGpp, 6-aminohexanoate (competitive); located in cytosol
   enzyme: lysine decarboxylase [Streptomyces pilosus], encoded by desA
2. cadaverine + oxygen + a reduced unknown electron carrier => N-hydroxycadaverine + H2O + an oxidized unknown electron carrier + H+
   enzyme: cadaverine hydroxylase [Streptomyces coelicolor], encoded by desB (Q9L071)
   enzyme: cadaverine hydroxylase [Aliivibrio salmonicida], encoded by bibB (B6EP93)
   enzyme: cadaverine hydroxylase, gene not recorded
   enzyme: cadaverine hydroxylase [Streptomyces pilosus], encoded by desB
3. N-hydroxycadaverine + succinyl-CoA => N-hydroxy-N-succinylcadaverine + coenzyme A
   enzyme: hydroxycadaverine succinyl-transferase [Aliivibrio salmonicida], encoded by bibC (VSAL_I0136)
   enzyme: hydroxycadaverine acyl transferase [Streptomyces coelicolor], encoded by desC (Q9L070)
4. 3 N-hydroxy-N-succinylcadaverine + ATP => H+ + desferrioxamine G1 + AMP + diphosphate + H2O
   enzyme: desferrioxamine G1 synthetase [Streptomyces coelicolor], encoded by desD (Q9L069)
5. desferrioxamine G1 + ATP => H+ + desferrioxamine E + AMP + diphosphate (EC 6.3.3.-)
   enzyme: desferrioxamine cyclase [Streptomyces coelicolor], encoded by desD (Q9L069)

Genes (10): ldc, ldcC, bibA, desA, cadA, desB, bibB, bibC, desC, desD

This is the pathway desferrioxamine E biosynthesis

Identifier: PWY-6375
Pathway class: Siderophore and Metallophore Biosynthesis
Expected taxonomic range: Actinobacteria
